Reaction: D-mannonate (MNXM1045) + NADP(+) (MNXM5) = D-mannopyranuronic acid (MNXM1105766) + NADPH (MNXM738702)
Mass and charge balanced.

The same reaction in each source database:
- KEGG: D-Mannonate + NADP+ <=> D-Mannuronate + NADPH + H+
- ModelSEED: NADP + D-Mannonate = NADPH + H+ + D-Mannuronate

Names: D-mannonate:NADP+ 6-oxidoreductase; D-Mannonate:NADP+ 6-oxidoreductase; D-mannonate:NAD(P)+ 6-oxidoreductase; D-mannonate:nicotinamide adenine dinucleotide (phosphate oxidoreductase (D-mannuronate-forming)); R02456; mannonate (nicotinamide adenine dinucleotide (phosphate))dehydrogenase; mannonate dehydrogenase; mannonate dehydrogenase (NAD(P)+); mannuronate reductase
EC numbers: 1.1.1.131 (mannuronate reductase)
Source identifiers: KEGG R02456, ModelSEED rxn01777
MetaNetX MNXR107519
